Organism: Escherichia coli K-12 MG1655
Source: CoryneRegNet 7

Activated targets (2):
Operon starting at b2407
  - xapA (b2407), xanthosine phosphorylase: site CCAATACACTTTT and ACTGTATTGGCGA, experimental (RegulonDB)
  - xapB (b2406), xanthosine:H(+) symporter XapB: experimental (RegulonDB)

Regulon: xapR regulon
Regulator gene: b2405, DNA-binding transcriptional activator XapR
